Organism: Homo sapiens

Regulation collected from pathway and interaction resources:
FOXP3 (Forkhead box protein P3) regulates transcription of [this gene product] [HTRIdb; PMID 20554955]
Binding partners, no direction known: HDAC1 [HINT, HPRD; PMID 23752268, 26496610, 33961781, 11390640]; MORF4L1 [DIP, HINT, HPRD, IntAct; PMID 22244764, 21440557, 33961781, 37137925, 12391155]

Intercellular roles and location: intracellular

Target: PHF12
Identifier: Q96QT6
Protein name: PHD finger protein 12